4-Hydroxyphenylacetyl-CoA (cpd03165) in ModelSEED biochemistry

formula C29H38N7O18P3S, charge -4, mass 898.0; SMILES CC(C)(COP(=O)([O-])OP(=O)([O-])OC[C@H]1O[C@@H](n2cnc3c(N)ncnc32)[C@H](O)[C@@H]1OP(=O)([O-])[O-])[C@@H](O)C(=O)NCCC(=O)NCCSC(=O)Cc1ccc(O)cc1; InChIKey GPCAQTOAAYEBGJ-CECATXLMSA-J

KEGG C05338; MetaCyc 4-HYDROXYPHENYLACETYL-COA; ChEBI 189557; BiGG hphaccoa

Formed in:
- ATP + CoA + 4-Hydroxyphenylacetate <=> PPi + AMP + 4-Hydroxyphenylacetyl-CoA (rxn01946, EC 6.2.1.-)
- CoA + p-hydroxyphenylpyruvate + 2 ferredoxin (oxidized) 2[4Fe-4S] <=> CO2 + H+ + 4-Hydroxyphenylacetyl-CoA + 2 ferredoxin (reduced) 2[4Fe-4S] (rxn10563)
- ATP + CoA + 4-Hydroxyphenylacetate => ADP + PPi + AMP + 4-Hydroxyphenylacetyl-CoA (rxn31666, EC 6.2.1.-)
- CoA + p-hydroxyphenylpyruvate + 2 Oxidized-ferredoxins <=> CO2 + H+ + 4-Hydroxyphenylacetyl-CoA + 2 Reduced-ferredoxins (rxn57563)
Consumed in:
- L-Glutamate + 4-Hydroxyphenylacetyl-CoA <=> CoA + H+ + p-Hydroxyphenylacetylglutamate (rxn03267, EC 2.3.1.14)
- Glycine + 4-Hydroxyphenylacetyl-CoA <=> CoA + H+ + p-Hydroxyphenylacetylglycine (rxn03268, EC 2.3.1.-)
- H2O + 4-Hydroxyphenylacetyl-CoA => CoA + H+ + 4-Hydroxyphenylacetate (rxn56916)